Data on one enzyme class from the literature (BRENDA) (part 3 of 3)
Reaction: 2 L-glutamate + NAD+ = L-glutamine + 2-oxoglutarate + NADH + H+
Natural substrates and products in Bacillus methanolicus: 2 L-glutamate + NAD+ <=> L-glutamine + 2-oxoglutarate + NADH + H+ [Krog 2013]
Metals and ions in Bacillus methanolicus: Mg2+ (required) [Krog 2013]
Activators (+) in Bacillus methanolicus: GltB (GltA and not GltA2 is dependent on GltB for GOGAT activity in vivo) [Krog 2013]
KM in Bacillus methanolicus: 0.001 mM for L-glutamate (pH 8.5, 45°C, GltA and GltA2) [Krog 2013]; 0.0014 mM for 2-oxoglutarate (pH 8.5, 45°C, GltA and GltA2) [Krog 2013]
pH optimum in Bacillus methanolicus: 8.5 (assay at) [Krog 2013]
Temperature optimum in Bacillus methanolicus: 45 °C (assay at) [Krog 2013]
Cloning in Bacillus methanolicus: genes gltA and gltA2, phylogenetic analysis [Krog 2013]
Substrates and products in Zea mays: L-glutamine + 2-oxoglutarate + NADH -> L-glutamate + NAD+ [Valadier 2008, Jain 2007]
Cofactors in Zea mays: NADH [Valadier 2008, Jain 2007]
Metals and ions in Zea mays: Cd2+ (0.5 mM increases GOGAT activity in the presence of 2-oxoglutarate) [Jain 2007]
Activators (+) in Zea mays: NADH-GOGAT activity is induced at the end of the dark phase, peaks at the dark/light transition, and then becomes undetectable, there is a substantial increase in NADH-GOGAT activity at the end of the light phase [Valadier 2008]
Inhibitors (-) in Zea mays: Cd2+ (0.5 mM slightly decreases GOGAT activity in the absence of 2-oxoglutarate) [Jain 2007]
Source tissue in Zea mays: bundle sheath [Valadier 2008]; leaf [Valadier 2008, Jain 2007]; mesophyll [Valadier 2008]
Natural substrates and products in Solanum lycopersicum: 2 L-glutamate + NAD+ <=> L-glutamine + 2-oxoglutarate + NADH + H+ [Hossain 2012]
Cofactors in Solanum lycopersicum: NAD+ [Hossain 2012]; NADH [Hossain 2012]
Function in Solanum lycopersicum: physiological function (the glutamine synthetase-glutamate synthase cycle plays an important role for proline synthesis in tomato leaves during salinity stress, while NADH-dependent glutamate synthase (NADHGOGAT) activity is unchanged due to salinity stress) [Hossain 2012]
Source tissue in Solanum lycopersicum: leaf [Hossain 2012]; seedling [Hossain 2012]
pH optimum in Solanum lycopersicum: 7.5 (assay at) [Hossain 2012]
Substrates and products in Spinacia oleracea: L-glutamine + 2-oxoglutarate + NADH -> L-glutamate + NAD+ [Hayakawa 2007]
Cofactors in Spinacia oleracea: NADH [Hayakawa 2007]
Source tissue in Spinacia oleracea: leaf [Chao 2008, Hayakawa 2007]; mesophyll [Hayakawa 2007]; parenchyma [Hayakawa 2007]; vascular bundle [Hayakawa 2007]
Natural substrates and products in Spodoptera frugiperda: L-glutamine + 2-oxoglutarate + NADH => glutamate + NAD+ (involvement in glutamine metabolism, when glucose is in excess) [Doverskog 2000]
Substrates and products in Spodoptera frugiperda: L-glutamine + 2-oxoglutarate + NADH => L-glutamate + NAD+ (specific for NADH) [Doverskog 2000]
Cofactors in Spodoptera frugiperda: no activity with NADPH [Doverskog 2000]; NADH (exclusively dependent on NADH as coenzyme) [Doverskog 2000]; NADH (specific for NADH as reductant) [Doverskog 2000]
Inhibitors (-) in Spodoptera frugiperda: azaserine (completely inhibited by 1 mM, glutamine analog) [Doverskog 2000]
Temperature optimum in Spodoptera frugiperda: 27 °C (assay at) [Doverskog 2000]
Substrates and products in Caenorhabditis elegans / Plasmodium falciparum: L-glutamine + 2-oxoglutarate + NADH -> L-glutamate + NAD+ [Vanoni 2008]
Cofactors in Caenorhabditis elegans / Plasmodium falciparum: NADH [Vanoni 2008]
Post-translational modification in Caenorhabditis elegans / Plasmodium falciparum: proteolytic modification (enzyme is synthesized as proprotein with a N-terminal propeptide region) [Vanoni 1999]
Cloning in Caenorhabditis elegans / Plasmodium falciparum: open reading frames encoding proteins similar to NADH-GltS are found during sequencing of genome [Vanoni 1999]
Substrates and products in Sporobolus stapfianus: L-glutamine + 2-oxoglutarate + NADH -> L-glutamate + NAD+ [Whittaker 2007]
Cofactors in Sporobolus stapfianus: NADH [Whittaker 2007]
Inhibitors (-) in Sporobolus stapfianus: enzyme activity declines significantly between 42-68% and 9-42% relative water content in leaves [Whittaker 2007]
Source tissue in Sporobolus stapfianus: leaf [Whittaker 2007]
Purification in Sporobolus stapfianus: Sephadex G-25 gel filtration [Whittaker 2007]
Substrates and products in Burkholderia vietnamiensis: L-glutamine + 2-oxoglutarate + NADH -> L-glutamate + NAD+ [Menard 2007]
Cofactors in Burkholderia vietnamiensis: NADH [Menard 2007]
Variants in Burkholderia vietnamiensis: GOGAT mutant 4B8 is found to grow onto nitrogen-free medium supplemented with 0.5% glutamate or 0.5% glutamine but not 5 mM NH4Cl, confirming the role of this enzyme in the assimilation of either ammonium derived from fixed and non-fixed nitrogen sources [Menard 2007]
Substrates and products in Physcomitrium patens: L-glutamine + 2-oxoglutarate + NADH -> L-glutamate + NAD+ [Tsujimoto 2007]
Cofactors in Physcomitrium patens: NADH [Tsujimoto 2007]
Inhibitors (-) in Physcomitrium patens: 6-diazo-5-oxo-L-norleucine [Tsujimoto 2007]; L-methionine D,L-sulfoximine [Tsujimoto 2007]
Natural substrates and products in Prosthecochloris vibrioformis f. thiosulfatophilum NCIB 8346: L-glutamine + 2-oxoglutarate + NADH => glutamate + NAD+ (glutamine synthetase/glutamate synthase pathway for ammonia assimilation is fafavoured by growth at low concentrations of ammonia) [Khanna 1983]; L-glutamine + 2-oxoglutarate + NADH => glutamate + NAD+ (key enzyme for glutamate production) [Khanna 1983]
Substrates and products in Prosthecochloris vibrioformis f. thiosulfatophilum NCIB 8346: L-glutamine + 2-oxoglutarate + NADH => L-glutamate + NAD+ (highly specific for its substrates) [Khanna 1983]; L-glutamine + 2-oxoglutarate + NADH => L-glutamate + NAD+ (specific for NADH) [Khanna 1983]
Substrates and products in Euglena gracilis Z: L-glutamine + 2-oxoglutarate + NADH -> L-glutamate + NAD+ (absolute specificity for 2-oxoglutarate) [Miyatake 1981]; L-glutamine + 2-oxoglutarate + NADH -> L-glutamate + NAD+ (highly specific for its substrates) [Miyatake 1981]; L-glutamine + 2-oxoglutarate + NADH -> L-glutamate + NAD+ (specific for NADH) [Miyatake 1981]; no activity with L-asparagine, NH4Cl, pyruvate, oxaloacetate or NADPH [Miyatake 1981]
Substrates and products in Chlamydomonas reinhardtii 21 gr: L-glutamine + 2-oxoglutarate + NADH -> L-glutamate + NAD+ (highly specific for its substrates) [Marquez 1984]; L-glutamine + 2-oxoglutarate + NADH -> L-glutamate + NAD+ (specific for NADH) [Marquez 1984]; no activity with hydroxylamine [Marquez 1984]; no activity with L-asparagine, NH4Cl, pyruvate, oxaloacetate or NADPH [Marquez 1984]
Natural substrates and products in Saccharomyces cerevisiae X2180A: L-glutamine + 2-oxoglutarate + NADH => glutamate + NAD+ (glutamate biosynthesis) [Roon 1974]
Substrates and products in Saccharomyces cerevisiae X2180A: L-glutamine + 2-oxoglutarate + NADH => L-glutamate + NAD+ (highly specific for its substrates) [Roon 1974]; L-glutamine + 2-oxoglutarate + NADH => L-glutamate + NAD+ (specific for NADH) [Roon 1974]; no activity with L-asparagine, D-glutamine, pyruvate, oxaloacetate or NADPH [Roon 1974]
Substrates and products in Aedes aegypti / Anopheles gambiae / Ciona intestinalis / Drosophila melanogaster: L-glutamine + 2-oxoglutarate + NADH -> L-glutamate + NAD+ [Vanoni 2008]
Cofactors in Aedes aegypti / Anopheles gambiae / Ciona intestinalis / Drosophila melanogaster: NADH [Vanoni 2008]
Substrates and products in Escherichia coli: L-glutamine + 2-oxoglutarate + NADH => L-glutamate + NAD+ [Yan 2007]
Cofactors in Escherichia coli: NADH [Yan 2007]
Variants in Escherichia coli: GOGAT-deficient mutants show a growth defect under low NH4 conditions [Yan 2007]
Substrates and products in Salmonella enterica: L-glutamine + 2-oxoglutarate + NADH => L-glutamate + NAD+ [Yan 2007]
Cofactors in Salmonella enterica: NADH [Yan 2007]
Variants in Salmonella enterica: GOGAT-deficient mutants show a growth defect under low NH4 conditions [Yan 2007]
Natural substrates and products in Oidiodendron maius: L-glutamine + 2-oxoglutarate + NADH + H+ -> L-glutamate + NAD+ [Khouja 2015]
Cofactors in Oidiodendron maius: NADH [Khouja 2015]
Function in Oidiodendron maius: malfunction (enzyme disruption in Oidiodendron maius induces reorganization of the N pathway and reduces tolerance to heavy-metals like zinc) [Khouja 2015]
Cofactors in Pinus pinaster: FMN [Garcia-Gutierrez 2018]; NADH (the NADH-binding domain is positioned in the C-terminal region of the protein that corresponds to the bacterial beta subunit, amino acid residues 1858-1892) [Garcia-Gutierrez 2018]; [4Fe-4S]-center (two [4Fe-4S] clusters are located in the C-terminal region of the protein, residues 1752-1830) [Garcia-Gutierrez 2018]
Natural substrates and products in Neurospora crassa am-1: L-glutamine + 2-oxoglutarate + NADH -> glutamate + NAD+ (glutamine synthetase/glutamate synthase pathway for ammonia assimilation is fafavoured by growth at low concentrations of ammonia) [Hummelt 1980]
Substrates and products in Neurospora crassa am-1: L-glutamine + 2-oxoglutarate + NADH -> L-glutamate + NAD+ [Hummelt 1980]
Natural substrates and products in Spodoptera frugiperda Sf9: L-glutamine + 2-oxoglutarate + NADH => glutamate + NAD+ (involvement in glutamine metabolism, when glucose is in excess) [Doverskog 2000]
Substrates and products in Spodoptera frugiperda Sf9: L-glutamine + 2-oxoglutarate + NADH => L-glutamate + NAD+ (specific for NADH) [Doverskog 2000]
Natural substrates and products in Chlamydomonas reinhardtii CCAP 11/32A: L-glutamine + 2-oxoglutarate + NADH -> glutamate + NAD+ (ammonia assimilation) [Cullimore 1981]
Substrates and products in Chlamydomonas reinhardtii CCAP 11/32A: L-glutamine + 2-oxoglutarate + NADH -> L-glutamate + NAD+ (specific for NADH) [Cullimore 1981]
Natural substrates and products in Bacillus methanolicus ATCC 53907: 2 L-glutamate + NAD+ <=> L-glutamine + 2-oxoglutarate + NADH + H+ [Krog 2013]
Natural substrates and products in Solanum lycopersicum BINATomato-5: 2 L-glutamate + NAD+ <=> L-glutamine + 2-oxoglutarate + NADH + H+ [Hossain 2012]

Substrates and products in Sporobolus stapfianus Gandoger: L-glutamine + 2-oxoglutarate + NADH -> L-glutamate + NAD+ [Whittaker 2007]

Enzyme: EC 1.4.1.14: glutamate synthase (NADH).
Protein in Bacillus methanolicus: two isozymes encoded by genes gltA and gltA2 of the gltAB operon [Krog 2013]
Names used in Bacillus methanolicus: gltA [Krog 2013]; GltA2 [Krog 2013]; GOGAT [Krog 2013]
Protein in Zea mays: cultivar DEA [Valadier 2008]; studied in [Jain 2007]
Names used in Zea mays: NADH-GOGAT [Valadier 2008, Jain 2007]
Protein in Solanum lycopersicum: studied in [Hossain 2012]
Names used in Solanum lycopersicum: GOGAT [Hossain 2012]; NADH-dependent glutamate synthase [Hossain 2012]; NADH-GOGAT [Hossain 2012]
Protein in Spinacia oleracea: studied in [Chao 2008, Hayakawa 2007]
Names used in Spinacia oleracea: NADH-dependent glutamate synthase [Hayakawa 2007]; NADH-GOGAT [Hayakawa 2007]
Protein in Spodoptera frugiperda: Sf9 [Doverskog 2000]
Protein in Caenorhabditis elegans / Plasmodium falciparum: NADH-GltS or similar enzyme [Vanoni 1999]; studied in [Vanoni 2008]
Names used in Caenorhabditis elegans / Plasmodium falciparum: NADH-dependent glutamate synthase [Vanoni 2008]; NADH-GltS [Vanoni 2008]
Protein in Sporobolus stapfianus: studied in [Whittaker 2007]
Names used in Sporobolus stapfianus: NADH-dependent glutamate synthase [Whittaker 2007]; NADH-GOGAT [Whittaker 2007]
Protein in Burkholderia vietnamiensis: studied in [Menard 2007]
Names used in Burkholderia vietnamiensis: gltB (large subunit of the glutamate synthase, plays a key role in Burkholderia vietnamiensis ability at growing in nitrogen-free media) [Menard 2007]; GOGAT [Menard 2007]
Protein in Physcomitrium patens: studied in [Tsujimoto 2007]
Names used in Physcomitrium patens: GOGAT [Tsujimoto 2007]
Protein in Prosthecochloris vibrioformis f. thiosulfatophilum NCIB 8346: studied in [Khanna 1983]
Protein in Euglena gracilis Z: Z [Miyatake 1981]
Protein in Chlamydomonas reinhardtii 21 gr: studied in [Marquez 1984]
Protein in Saccharomyces cerevisiae X2180A: studied in [Roon 1974]
Protein in Aedes aegypti / Anopheles gambiae / Ciona intestinalis / Drosophila melanogaster: studied in [Vanoni 2008]
Names used in Aedes aegypti / Anopheles gambiae / Ciona intestinalis / Drosophila melanogaster: NADH-dependent glutamate synthase [Vanoni 2008]; NADH-GltS [Vanoni 2008]
Protein in Escherichia coli: studied in [Yan 2007]
Names used in Escherichia coli: GOGAT [Yan 2007]
Protein in Salmonella enterica: serovar typhimurium [Yan 2007]
Names used in Salmonella enterica: GOGAT [Yan 2007]
Protein in Oidiodendron maius: studied in [Khouja 2015]
Names used in Oidiodendron maius: NADH-GOGAT [Khouja 2015]
Protein in Pinus pinaster: A0A3G1HH65 [Garcia-Gutierrez 2018]
Protein in Neurospora crassa am-1: studied in [Hummelt 1980]
Protein in Spodoptera frugiperda Sf9: Sf9 [Doverskog 2000]
Protein in Chlamydomonas reinhardtii CCAP 11/32A: studied in [Cullimore 1981]
Protein in Bacillus methanolicus ATCC 53907: two isozymes encoded by genes gltA and gltA2 of the gltAB operon [Krog 2013]
Protein in Solanum lycopersicum BINATomato-5: studied in [Hossain 2012]

References:
[Khanna 1983] Khanna, S.; Nicholas, D.J.D. Some properties of glutamine synthetase and glutamate synthase from Chlorobium vibrioforme f. thiosulfatophilum (1983), Arch. Microbiol., 134, 98-103.
[Hummelt 1980] Hummelt, G.; Mora, J. NADH-dependent glutamate synthase and nitrogen metabolism in Neurospora crassa (1980), Biochem. Biophys. Res. Commun., 92, 127-133.
[Miyatake 1981] Miyatake, K.; Kitaoka, S. NADH-dependent glutamate synthase in Euglena gracilis z (1981), Agric. Biol. Chem., 45, 1727-1729.
[Marquez 1984] Marquez, A.J.; Galvan, F.; Vega, J.M. Purification and characterization of the NADH-glutamate synthase from Chlamydomonas reinhardii (1984), Plant Sci. Lett., 34, 305-314.
[Roon 1974] Roon, R.J.; Even, H.I.; Larimore, F. Glutamate synthase: Properties of the reduced nicotinamide adenine dinucleotide-dependent enzyme from Saccharomyces cerevisiae (1974), J. Bacteriol., 118, 89-95.
[Doverskog 2000] Doverskog, M.; Jacobsson, U.; Chapman, B.E.; Kuchel, P.W.; Häggström, L. Determination of NADH-dependent glutamate synthase (GOGAT) in Spodoptera frugiperda (Sf9) insect cells by a selective 1H/15N NMR in vitro assay (2000), J. Biotechnol., 79, 87-97.
[Vanoni 1999] Vanoni, M.A.; Curti, B. Glutamate synthase: A complex iron-sulfur flavoprotein (1999), Cell. Mol. Life Sci., 55, 617-638.
[Cullimore 1981] Cullimore, J.V.; Sims, A.P. Occurrence of two forms of glutamate synthase in Chlamydomonas reinhardii (1981), Phytochemistry, 20, 597-600.
[Chao 2008] Chao, L.; Bofu, P.; Weiqian, C.; Yun, L.; Hao, H.; Liang, C.; Xiaoqing, L.; Xiao, W.; Fashui, H. Influences of calcium deficiency and cerium on growth of spinach plants (2008), Biol. Trace Elem. Res., 121, 266-275.
[Menard 2007] Menard, A.; Monnez, C.; Estrada de Los Santos, P.; Segonds, C.; Caballero-Mellado, J.; Lipuma, J.J.; Chabanon, G.; Cournoyer, B. Selection of nitrogen-fixing deficient Burkholderia vietnamiensis strains by cystic fibrosis patients: involvement of nif gene deletions and auxotrophic mutations (2007), Environ. Microbiol., 9, 1176-1185.
[Valadier 2008] Valadier, M.H.; Yoshida, A.; Grandjean, O.; Morin, H.; Kronenberger, J.; Boutet, S.; Raballand, A.; Hase, T.; Yoneyama, T.; Suzuki, A. Implication of the glutamine synthetase/glutamate synthase pathway in conditioning the amino acid metabolism in bundle sheath and mesophyll cells of maize leaves (2008), FEBS J., 275, 3193-3206.
[Jain 2007] Jain, M.; Pal, M.; Gupta, P.; Gadre, R. Effect of cadmium on chlorophyll biosynthesis and enzymes of nitrogen assimilation in greening maize leaf segments: role of 2-oxoglutarate (2007), Indian J. Exp. Biol., 45, 385-389.
[Vanoni 2008] Vanoni, M.A.; Curti, B. Structure-function studies of glutamate synthases: a class of self-regulated iron-sulfur flavoenzymes essential for nitrogen assimilation (2008), IUBMB Life, 60, 287-300.
[Whittaker 2007] Whittaker, A.; Martinelli, T.; Farrant, J.M.; Bochicchio, A.; Vazzana, C. Sucrose phosphate synthase activity and the co-ordination of carbon partitioning during sucrose and amino acid accumulation in desiccation-tolerant leaf material of the C4 resurrection plant Sporobolus stapfianus during dehydration (2007), J. Exp. Bot., 58, 3775-3787.
[Tsujimoto 2007] Tsujimoto, R.; Yamazaki, H.; Maeda, S.; Omata, T. Distinct roles of nitrate and nitrite in regulation of expression of the nitrate transport genes in the moss Physcomitrella patens (2007), Plant Cell Physiol., 48, 484-497.
[Yan 2007] Yan, D. Protection of the glutamate pool concentration in enteric bacteria (2007), Proc. Natl. Acad. Sci. USA, 104, 9475-9480.
[Hayakawa 2007] Hayakawa, T.; Ishiyama, K.; Yamaya, T. Tissue and cellular localization of NADH-dependent glutamate synthase protein in leaves of spinach (2007), Tohoku J. Agric. Res., 57, 1-11.
[Krog 2013] Krog, A.; Heggeset, T.M.; Ellingsen, T.E.; Brautaset, T. Functional characterization of key enzymes involved in L-glutamate synthesis and degradation in the thermotolerant and methylotrophic bacterium Bacillus methanolicus (2013), Appl. Environ. Microbiol., 79, 5321-5328.
[Hossain 2012] Hossain, M.; Uddin, M.; Ismail, M.; Ashrafuzzaman, M. Responses of glutamine synthetase-glutamate synthase cycle enzymes in tomato leaves under salinity stress (2012), Int. J. Agric. Biol., 14, 509-515.
[Khouja 2015] Khouja, H.; Daghino, S.; Abbà, S.; Boutaraa, F.; Chalot, M.; Blaudez, D.; Martino, E.; Perotto, S. OmGOGAT-disruption in the ericoid mycorrhizal fungus Oidiodendron maius induces reorganization of the N pathway and reduces tolerance to heavy-metals (2015), Fungal Genet. Biol., 71, 1-8 .
[Garcia-Gutierrez 2018] Garcia-Gutierrez, A.; Canovas, F.M.; Avila, C. Glutamate synthases from conifers gene structure and phylogenetic studies (2018), BMC Genomics, 19, 65 .